Construction of acetyl-CoA and DBAT hybrid metabolic pathway for acetylation of 10-deacetylbaccatin III to baccatin III
Construction of acetyl-CoA and DBAT hybrid metabolic pathway for acetylation of 10-deacetylbaccatin III to baccatin III. Hao Wang, et al. Acta Pharm Sin B. 2021 Oct;11(10):3322-3334. PMC8546859, SF1

Profile of acetyl-CoA metabolism in recombinant R10 cell. Except the innate enzymes, the additional PDH, PANK, ACS (Se/acsL641P) and DBAT are driven by strong T7 promoter. PDH, PANK, ACS are involved in acetyl-CoA biosynthesis and DBAT is responsible for 10-DAB acetylation. Glucose and acetate are primary substrates for acetyl-CoA biosynthesis and 10-DAB as the substrate for baccatin III formation. Additionally, under alkaline condition DBAT catalyzes the reverse reaction.

Possible Homo sapiens genes, matched automatically to the figure's text: PDP1, DLAT, DLD, PDHA1, PDHA2, PDHB, PDHX, PLA2G15, ACSS2, ACCS, PANK1
